MNXR148560: Oligoglycosylglucosylceramide glycohydrolase

Reaction: Ceramide + Oligoglycosylglucose = an oligoglycosyl-(1->4)-beta-D-glucosylceramide + H2O
Not balanced or not checked.
Compounds:
- Ceramide (MNXM1105911; seedM:cpd00167), C19H36NO3*, charge 0, SMILES [*]C(=O)N[C@@H](CO)[C@H](O)/C=C/CCCCCCCCCCCCC
- Oligoglycosylglucose (MNXM725901; seedM:cpd12234), C6H11O6*, charge 0, SMILES [*]O[C@H]1[C@H](O)[C@@H](O)C(O)O[C@@H]1CO
- an oligoglycosyl-(1->4)-beta-D-glucosylceramide (MNXM739051; metacycM:CPD-8555), C10H16NO8*3, charge 0, SMILES [*]O[C@H]1[C@H](O)[C@@H](O)[C@H](OC[C@H](NC([*])=O)[C@@H]([*])O)O[C@@H]1CO
- H2O (WATER; mnx:WATER), H2O, charge 0, SMILES [H]O[H]
EC numbers: 3.2.1.123 (endoglycosylceramidase)

The same reaction in each source database:
- ModelSEED rxn06594 (Oligoglycosylglucosylceramide glycohydrolase; R04118): H2O + Oligoglycosylglucosylceramide = Ceramide + Oligoglycosylglucose
